Reaction: calcitetrol (MNXM1104507) + 2 an oxidized adrenodoxin (MNXM1195) + H2O (WATER) = calcitriol (MNXM1370932) + 2 H(+) (MNXM1) + O2 (MNXM735438) + 2 a reduced  adrenodoxin (MNXM804)
Mass and charge balanced.
Compounds:
- calcitetrol (MNXM1104507; chebi:47799), C27H44O4, charge 0, SMILES C=C1/C(=C\C=C2/CCC[C@]3(C)[C@@H]([C@H](C)CC[C@@H](O)C(C)(C)O)CC[C@@H]23)C[C@@H](O)C[C@@H]1O
- an oxidized adrenodoxin (MNXM1195; metacycM:Oxidized-adrenal-ferredoxins), Fe2S2*8, charge 2, SMILES [*][*][Fe+3]1([*][*])[S-2][Fe+3]([*][*])([*][*])[S-2]1
- H2O (WATER; mnx:WATER), H2O, charge 0, SMILES [H]O[H]
- calcitriol (MNXM1370932; chebi:17823), C27H44O3, charge 0, SMILES C=C1/C(=C\C=C2/CCC[C@]3(C)[C@@H]([C@H](C)CCCC(C)(C)O)CC[C@@H]23)C[C@@H](O)C[C@@H]1O
- H(+) (MNXM1; mnx:PROTON), H, charge 1, SMILES [H+]
- O2 (MNXM735438; chebi:15379), O2, charge 0, SMILES O=O
- a reduced  adrenodoxin (MNXM804; metacycM:Reduced-adrenal-ferredoxins), Fe2S2*8, charge 1, SMILES [*][*][Fe+2]1([*][*])[S-2][Fe+3]([*][*])([*][*])[S-2]1

The same reaction in each source database:
- KEGG: Calcitriol + 2 Reduced adrenal ferredoxin + 2 H+ + Oxygen <=> Calcitetrol + 2 Oxidized adrenal ferredoxin + H2O

Names: calcitriol,adrenodoxin:oxygen oxidoreductase (24-hydroxylating); vitamin D3 24-hydroxylase
EC numbers: 1.14.15.16 (vitamin D3 24-hydroxylase)
Source identifiers: KEGG R09515
MetaNetX MNXR150547
